A biochemical reaction

[Equation]
Choline + Oxygen + 2 Reduced ferredoxin + 2 H+ <=> Betaine aldehyde + 2 H2O + 2 Oxidized ferredoxin

[Compounds]
H2O (C00001, H2O)
Oxygen (C00007, O2)
H+ (C00080, H)
Choline (C00114, C5H14NO)
Reduced ferredoxin (C00138)
Oxidized ferredoxin (C00139)
Betaine aldehyde (C00576, C5H12NO)

[Substrate-product pairs]
Choline / Betaine aldehyde (RC00087)

[Pathways]
Glycine, serine and threonine metabolism (map00260)
One carbon pool by folate (map00670)
Metabolic pathways (map01100)

[Modules]
Betaine biosynthesis, choline => betaine (M00555)

The reaction described above: choline,reduced-ferredoxin:oxygen oxidoreductase
KEGG reaction R07409

[Enzymes]
choline monooxygenase (EC 1.14.15.7)

[Orthologs]
choline monooxygenase (CMO, K00499): Arabidopsis AT4G29890

[Comment]
see R05739

[Cross-references]
RHEA: 17772
